Reaction: Benzaldehyde + Veratryl alcohol <-> Benzyl alcohol + Veratraldehyde (SABIO-RK)

Rhodococcus erythropolis: NDMA-dependent alcohol dehydrogenase (EC 1.1.99.36), P81747. Source: Nicotinoprotein (NADH-containing) alcohol dehydrogenase from Rhodococcus erythropolis DSM 1069: an efficient catalyst for coenzyme-independent oxidation of a broad spectrum of alcohols and the interconversion of alcohols and aldehydes (PMID 10784035).
  - Veratryl alcohol + Benzaldehyde => Benzyl alcohol + Veratraldehyde; rate law Allosteric feedback inhibition; pH 7, 20 °C; Ki(Benzyl alcohol) 3.5e-05 M, Vmax/Km(Benzyl alcohol) 750 s^-1 g^-1, Km(Benzyl alcohol) 8.3e-05 M, concentration(Veratryl alcohol) 0.001 M, Vmax 6.167e-05 mol s^-1 g^-1